# CMP-N-acetylneuraminate:beta-D-galactosyl-1,4-N-acetyl-D-glucosaminyl-glycoprotein alpha-2,3-N-acetylneuraminyltransferase
KEGG reaction R04596

[Equation]
CMP-N-acetylneuraminate + beta-D-Galactosyl-1,4-N-acetyl-D-glucosaminyl-glycoprotein <=> CMP + alpha-N-Acetylneuraminyl-2,3-beta-D-galactosyl-1,4-N-acetyl-D-glucosaminyl-glycoprotein

[Compounds]
  CMP (C00055, C9H14N3O8P)
  CMP-N-acetylneuraminate (C00128, C20H31N4O16P)
  beta-D-Galactosyl-1,4-N-acetyl-D-glucosaminyl-glycoprotein (C04791, C14H24NO11R)
  alpha-N-Acetylneuraminyl-2,3-beta-D-galactosyl-1,4-N-acetyl-D-glucosaminyl-glycoprotein (C04907, C25H41N2O19R)

[Substrate-product pairs]
  CMP / CMP-N-acetylneuraminate (RC00009)
  beta-D-Galactosyl-1,4-N-acetyl-D-glucosaminyl-glycoprotein / alpha-N-Acetylneuraminyl-2,3-beta-D-galactosyl-1,4-N-acetyl-D-glucosaminyl-glycoprotein (RC00077)

[Enzymes]
  2.4.99.11 Deleted entry (EC 2.4.3.6)

[Cross-references]
  RHEA: 52319
